# MCM2+MCM3+MCM4+MCM5+MCM6+MCM7
Organism: Homo sapiens
Identifier: complex of P25205_P33991_P33992_P33993_P49736_Q14566

Regulation collected from pathway and interaction resources:
1. CDC45 (Cell division control protein 45 homolog) activates MCM2+MCM3+MCM4+MCM5+MCM6+MCM7 [SIGNOR; PMID 19614620]
2. CDT1 (DNA replication factor Cdt1) activates MCM2+MCM3+MCM4+MCM5+MCM6+MCM7 [SIGNOR; PMID 14672932]
3. Binding partners, no direction known: BRD1+BRPF1+ING5+KAT6A [SPIKE; PMID 16387653]; BRD1+BRPF1+ING5+KAT6B [SPIKE; PMID 16387653]; ING5+JADE1+KAT7 [SPIKE; PMID 16387653]

Intercellular roles and location: intracellular